teichoic acid polymerase
KEGG ortholog K25659
EC: 2.4.1.-

[Reactions catalysed]
- n G13201 <=> (n-1) di-trans,poly-cis-Undecaprenyl diphosphate + G13202 (R12823)

[Pathways]
- Teichoic acid biosynthesis (map00552)
